Pathway figure: Representation of the putative signaling pathways involved in B-cell clonogenicity induced by interaction of S75X/p17R76G with p17R(s)
Paper: A single amino acid substitution confers B-cell clonogenic activity to the HIV-1 matrix protein p17. Cinzia Giagulli, et al. Sci Rep. 2017;7:6555. PMC5529431, F5
Possible Homo sapiens genes, matched automatically to the figure's text: YWHAZ, CDK2, CASP9, PAK1, CHEK2, CDK1, PAX2
Possible Mus musculus genes, matched automatically to the figure's text: Mapk8, Ywhaz, Cdk2, Pak1, Chek2, Cdk1, Casp7, Pax2

Caption: Representation of the putative signaling pathways involved in B-cell clonogenicity induced by interaction of S75X/p17R76G with p17R(s). Stimulation of B cells with the clonogenic p17 proteins, S75X and p17R76G, induces the activation of several molecules involved in promoting cell survival, cell cycle progression and in inhibiting apoptosis, and STRING database and literature data mining were used to identify known and experimentally verified interactions. The several kinases involved in the pathway are indicated by orange diamonds, the other proteins are represented by light red ellipses. PI3K: phosphatidylinositol-3-kinase; Akt: Protein kinase B;PP2C-alpha: Protein phosphatase 1A; MAPK8: Mitogen-activated protein kinase 8; YWHAZ: 14-3-3 protein zeta/delta; CHEK2: Checkpoint kinase 2; CDK1: Cyclin-dependent kinase 1; CDK2: Cyclin-dependent kinase 2; NPM: Nucleophosmin; DFF-45: DNA fragmentation factor subunit alpha; CASP-9: caspase-9; CASP-7: caspase-7; PAK1: Serine/threonine-protein kinase PAK 1; PAX2: Paired box protein Pax-2.
